PPCDC
Type: protein
Organism: Homo sapiens
Identifier: Q96CD2
Protein name: Phosphopantothenoylcysteine decarboxylase

Curated causal relations that act on it:
1. Ub:E2 (complex: E2 conjugating enzyme, Ubiquitin) up-regulates the activity of PPCDC by ubiquitination.
  Evidence (PMID 34199813; Homo sapiens): The ubiquitination process is mediated sequentially by three classes of enzymes consisting of a Ub-activating enzyme E1, a Ub-conjugating enzyme E2, and a Ub ligase E3. Ub is first activated by E1 in an adenosine 5′-triphosphate (ATP)-dependent manner t